ddx3xb (ZFIN:ZDB-GENE-980526-150)
GO-CAM causal activity model. Organism: Danio rerio.

Annotated activities:
- ddx3xb acts causally upstream of or within brain development [mutant phenotype: PMID 25533962]